Axonal growth stimulation

Organism: Homo sapiens
Source: Reactome R-HSA-209563; GO: positive regulation of axonogenesis (GO:0050772)

Complex formation between p75NTR and RHOA can leads to inhibition of RHOA activity and axonal growth.
PMID: 16215275

Parent pathway: p75NTR regulates axonogenesis

Steps (the source gives no order; links and order are inferred where one step's product is used by another):

Step 1. p75NTR and RHOA-GDI interact
RHOA:GDP:ARHGDIA + NGFR → RHOA:GDP:ARHGDIA:NGFR
Compartment: plasma membrane
p75NTR directly complexes with RHO-GDI (RHO-GDP Dissociation Inhibitor). RHO-GDI inhibits the dissociation of GDP and the subsequent binding of GTP to RHOA, thus preventing formation of active RHOA. Once bound to p75NTR, RHOA-GDI is less active. p75NTR acts on RHOB in a similar mechanism.
Where:
  RHOA:GDP:ARHGDIA = complex of ARHGDIA, RHOA:GDP
  RHOA:GDP = complex of GDP, RhoA
  RHOA:GDP:ARHGDIA:NGFR = complex of RHOA:GDP:ARHGDIA, NGFR
PMID: 12692556, 9195882
Next: step 2

Step 2. NGF binding to p75NTR inactivates RHOA
RHOA:GDP:ARHGDIA:NGFR [plasma membrane] + mature beta-NGF homodimer [extracellular region] → RHOA:GDP:ARHGDIA:NGFR:NGF [plasma membrane]
Neurotrophin (NGF or BDNF) binding to p75NTR increases RHO-GDI activity, possibly by loosening the grip of p75NTR on RHO-GDI, which prevents the dissociation of GDP thus allowing axonal growth to occur (Gehler et al. 2004).
Where:
  mature beta-NGF homodimer = complex of 2 NGF
  RHOA:GDP:ARHGDIA:NGFR:NGF = complex of RHOA:GDP:ARHGDIA:NGFR, mature beta-NGF homodimer
PMID: 15128850

Participating genes (4): ARHGDIA, NGF, NGFR, RHOA